Target: QPCT
Organism: Homo sapiens
Identifier: Q16769
Protein name: Glutaminyl-peptide cyclotransferase

Regulation collected from pathway and interaction resources:
AR (Androgen receptor) regulates transcription of QPCT [HTRIdb; PMID 20610535]
CTNNB1 (Catenin beta-1) induces transcription of QPCT [TFactS; PMID 12782598]
FOXP3 (Forkhead box protein P3) regulates transcription of QPCT [HTRIdb; PMID 20554955]

Intercellular roles and location: extracellular, intracellular, receptor, secreted